EC 3.4.24.51: ophiolysin (BRENDA)
Reaction: Cleavage of Asn3-/-Gln, Gln4-/-His, His10-/-Leu, Ala14-/-Leu, and Tyr16-/-Leu in insulin B chain
Class: Hydrolases > Acting on peptide bonds (peptidases) > Metalloendopeptidases
Synonyms: Ophiophagus metalloendopeptidase, ohagin

Protein in Ophiophagus hannah: king cobra [Yamakawa 1988]; studied in [Yamakawa 2004]; A3R0T9 (king cobra) [Guo 2007]
Natural substrates and products in Ophiophagus hannah: Fibrinogen + H2O -> ? (human substrate, specific degradation of the alpha-chain, no activity with beta-chain and gamma-chain, the enzyme has a fibrinogenolytic activity and hemorrhagic activity in mice, overview) [Guo 2007]; the enzyme inhibits platelet aggregation induced by ADP, TMVA, and stejnulxin [Guo 2007]
Substrates and products in Ophiophagus hannah: Insulin B-chain + H2O -> Hydrolyzed insulin B-chain (cleavage of Asn3-Gln, Gln4-His, His10-Leu, Ala14-Leu and Tyr16-Leu) [Yamakawa 1988]; casein + H2O -> ? [Yamakawa 2004]; insulin B chain + H2O -> Phe-Val-Asn + Gln + HLCGSH + LVEA + Leu-Tyr + LVCGERGFFYTPKA [Yamakawa 2004]; Fibrinogen + H2O -> ? (specific degradation of the alpha-chain of the human substrate, while the beta- and gamma-chains are not hydrolyzed) [Guo 2007]
Metals and ions in Ophiophagus hannah: Mg2+ has no influence [Yamakawa 1988]; metalloproteinase [Guo 2007]
Inhibitors (-) in Ophiophagus hannah: EDTA [Yamakawa 1988]; formaldehyde [Yamakawa 1988]; Mn2+ [Yamakawa 1988]; phenylmethylsulfonyl fluoride or N-ethylmaleimide are no inhibitors [Yamakawa 1988]; PMSF [Yamakawa 1988]; cysteine (strongly inhibits) [Yamakawa 2004]; EDTA (strongly inhibits) [Yamakawa 2004]; EDTA (complete inhibition) [Guo 2007]; no inhibition by PMSF [Guo 2007]
Specific activity in Ophiophagus hannah: hemorrhagic activity in mice, overview [Guo 2007]
Localisation in Ophiophagus hannah: extracellular [Guo 2007]
Source tissue in Ophiophagus hannah: venom [Yamakawa 1988, Yamakawa 2004, Guo 2007]
Post-translational modification in Ophiophagus hannah: glycoprotein (ohagin contains four potential N-glycosylation sites) [Guo 2007]
Subunits in Ophiophagus hannah: monomer (1 * 70000, Ophiophagus hannah, SDS-PAGE) [Yamakawa 1988]; monomer (1 * 50000, SDS-PAGE, 1 * 47344, sequence calculation) [Guo 2007]; MALDI-TOF enzyme peptide mass fingerprinting, the enzyme contains a signal peptide, a proprotein, and a metalloproteinase, a disintegrin-like, and a cysteine-rich domain, overview [Guo 2007]
Molecular weight in Ophiophagus hannah: 65000 Da (Ophiophagus hannah, gel filtration) [Yamakawa 1988]; 70000 Da (1 * 70000, Ophiophagus hannah, SDS-PAGE) [Yamakawa 1988]; 65000 Da (gel filtration, native enzyme) [Yamakawa 2004]; 70000 Da (SDS-PAGE) [Yamakawa 2004]; 47344 Da (1 * 50000, SDS-PAGE, 1 * 47344, sequence calculation) [Guo 2007]; 50000 Da (1 * 50000, SDS-PAGE, 1 * 47344, sequence calculation) [Guo 2007]; 55000 Da (gel filtration) [Guo 2007]
pH optimum in Ophiophagus hannah: 7.2 (assay at) [Yamakawa 1988]; basic enzyme [Yamakawa 2004]; 7.6 (assay at) [Guo 2007]
Temperature optimum in Ophiophagus hannah: 37 °C (assay at) [Yamakawa 1988, Guo 2007]
pI in Ophiophagus hannah: 5.84 (sequence calculation) [Guo 2007]
Cloning in Ophiophagus hannah: DNA and amino acid sequence determination and analysis, phylogenetic tree [Guo 2007]
Purification in Ophiophagus hannah: partial [Yamakawa 1988]; by successive chromatographies [Yamakawa 2004]; native enzyme by gel filtration, ion exchange and heparin affinity chromatography [Guo 2007]
Names used in Ophiophagus hannah: ohagin [Guo 2007]

References:
[Yamakawa 1988] Yamakawa, Y.; Omori-Satoh, T. A protease in the venom of king cobra (Ophiophagus hannah): purification, characterization and substrate specificity on oxidized insulin B-chain (1988), Toxicon, 26, 1145-1155.
[Yamakawa 2004] Yamakawa, Y. Ophiolysin (2004), Handbook Of Proteolytic Enzymes(Barrett,A. J. ,Rawlings,N. D. ,Woessner,J. F. ,Eds. )Academic Press, 1, 699-701.
[Guo 2007] Guo, X.; Zeng, L.; Lee, W.; Zhang, Y.; Jin, Y. Isolation and cloning of a metalloproteinase from king cobra snake venom (2007), Toxicon, 49, 954-965.